Organism: Escherichia coli K-12
EC: 4.2.3.1

Function:
Involved in catalytic activity. Catalyzes the gamma-elimination of phosphate from L- phosphohomoserine and the beta-addition of water to produce L- threonine. To a lesser extent, is able to slowly catalyze the deamination of L-threonine into alpha-ketobutyrate and that of L- serine and 3-chloroalanine into pyruvate. Is also able to rapidly convert vinylglycine to threonine, which proves that the pyridoxal p-quinonoid of vinylglycine is an intermediate in the TS reaction.

Reactions catalysed:
O-Phosphohomoserine + Water => Phosphate + L-Threonine

Enzyme or complex: threonine synthase (Threonine synthase, thrC, UniProt P00934)